MNXR154073: Excretion of 6-alpha-OH-gliclazide into bile

Reaction: 6-alpha-OH-gliclazide (MNXM1091993) [side 1] + H(+) (MNXM1) [side 2] + ADP (MNXM40333) [side 2] + phosphate (MNXM9) [side 2] = 6-alpha-OH-gliclazide (MNXM1091993) [side 2] + ATP (MNXM3) [side 2] + H2O (WATER) [side 2]
Mass and charge balanced. Transport between compartments.
Compounds:
- 6-alpha-OH-gliclazide (MNXM1091993; biggM:6ahglz)
- H(+) (MNXM1; mnx:PROTON), H, charge 1, SMILES [H+]
- ADP (MNXM40333; chebi:456216), C10H12N5O10P2, charge -3, SMILES NC1=NC=NC2=C1N=CN2[C@@H]1O[C@H](COP(=O)([O-])OP(=O)([O-])[O-])[C@@H](O)[C@H]1O
- phosphate (MNXM9; chebi:43474), HO4P, charge -2, SMILES [H]OP(=O)([O-])[O-]
- ATP (MNXM3; chebi:30616), C10H12N5O13P3, charge -4, SMILES NC1=NC=NC2=C1N=CN2[C@@H]1O[C@H](COP(=O)([O-])OP(=O)([O-])OP(=O)([O-])[O-])[C@@H](O)[C@H]1O
- H2O (WATER; mnx:WATER), H2O, charge 0, SMILES [H]O[H]

The same reaction in each source database:
- BiGG 6AHGLZABCt (Excretion of 6-alpha-OH-gliclazide into bile): ADP C10H12N5O10P2 [cytosol] + H+ [cytosol] + Phosphate [cytosol] + 6-alpha-OH-gliclazide [extracellular] = ATP C10H12N5O13P3 [cytosol] + H2O H2O [cytosol] + 6-alpha-OH-gliclazide [cytosol]
